# hypothetical protein (PA1531)

Organism: Pseudomonas aeruginosa PAO1
Location: Unknown
General function: transport
Specific function: transporter activity

## Gene Ontology
Function: transporter activity
Process: transport